Pathway: tricarboxylic acid cycle
Organism: Mycobacteroides abscessus (strain ATCC 19977 / DSM 44196 / CCUG 20993 / CIP 104536 / JCM 13569 / NCTC 13031 / TMC 1543 / L948) (Mycobacterium abscessus)

Class: Carbohydrate metabolism

Sub-pathway: succinate from succinyl-CoA (ligase route)
Step 1 of 1: Succinate--CoA ligase [ADP-forming] subunit beta, gene sucC (MAB_1056), UniProt B1MJJ0, EC 6.2.1.5
  succinyl-CoA + ADP + phosphate => succinate + ATP + CoA [RHEA:17661]
  succinyl-CoA + GDP + phosphate => GTP + succinate + CoA [RHEA:22120]
  Cofactors: Mg(2+)
  Function: Succinyl-CoA synthetase functions in the citric acid cycle (TCA), coupling the hydrolysis of succinyl-CoA to the synthesis of either ATP or GTP and thus represents the only step of substrate-level phosphorylation in the TCA. The beta subunit provides nucleotide specificity of the enzyme and binds the substrate succinate, while the binding sites for coenzyme A and phosphate are found in the alpha subunit.
  Evidence for the pathway: by sequence model
